Organism: Homo sapiens
Source: CORUM
Purification: affinity chromatography technology
Reference: PMID 14636569

Subunits (5):
- BRCA2 (BRCA2 DNA repair associated): Breast cancer type 2 susceptibility protein
- BRCA1 (BRCA1 DNA repair associated): Breast cancer type 1 susceptibility protein
- RAD51 (RAD51 recombinase): DNA repair protein RAD51 homolog 1
- BRCC3 (BRCA1/BRCA2-containing complex subunit 3): Lys-63-specific deubiquitinase BRCC36
- BABAM2 (BRISC and BRCA1 A complex member 2): BRISC and BRCA1-A complex member 2

Complex: BRCC complex
BRCC may not play a direct role in DNA repair, but through its E3 ubiquitin ligase activity BRCC can regulate factors involved in DNA repair. BRE and BRCC36 are regulatory subunits modulating the ligase activity of the BRCC complex.
Synonyms: Ubiquitin E3 ligase
Functions: cell cycle checkpoint signaling; nucleus; DNA repair; ubiquitin-dependent protein catabolic process; DNA damage response; protein ubiquitination
Disease: BRCA1 or BRCA2 genes and their deleterious alleles are involved in breast cancer and ovarian cancer.
